bisabolol
Rattus norvegicus, Comparative Toxicogenomics Database, MeSH C004497

Bisabolol results in decreased activity of protein:
- Cyp1a1, Cyp2b1 (PMID 15936245)

Effects on cell and tissue processes:
- bisabolol inhibits the reaction [Isoproterenol results in increased glutathione metabolic process], in Plasma (PMID 30088836)
- bisabolol inhibits the reaction [Isoproterenol results in increased glutathione metabolic process], in Heart (PMID 30088836)
- bisabolol inhibits the reaction [[Isoproterenol results in increased glutathione metabolic process] which results in decreased abundance of Glutathione], in Plasma (PMID 30088836)
- bisabolol inhibits the reaction [[Isoproterenol results in increased glutathione metabolic process] which results in decreased abundance of Glutathione], in Heart (PMID 30088836)
- bisabolol inhibits the reaction [Isoproterenol results in increased L-ascorbic acid metabolic process], in Plasma (PMID 30088836)
- bisabolol inhibits the reaction [Isoproterenol results in increased L-ascorbic acid metabolic process], in Heart (PMID 30088836)
- bisabolol inhibits the reaction [[Isoproterenol results in increased L-ascorbic acid metabolic process] which results in decreased abundance of Ascorbic Acid], in Plasma (PMID 30088836)
- bisabolol inhibits the reaction [[Isoproterenol results in increased L-ascorbic acid metabolic process] which results in decreased abundance of Ascorbic Acid], in Heart (PMID 30088836)
- bisabolol inhibits the reaction [Isoproterenol results in increased lipid oxidation], in Plasma (PMID 30088836)
- bisabolol inhibits the reaction [Isoproterenol results in increased lipid oxidation], in Heart (PMID 30088836)
- bisabolol inhibits the reaction [[Isoproterenol results in increased lipid oxidation] which results in increased abundance of Lipid Peroxides], in Plasma (PMID 30088836)
- bisabolol inhibits the reaction [[Isoproterenol results in increased lipid oxidation] which results in increased abundance of Lipid Peroxides], in Heart (PMID 30088836)
- bisabolol inhibits the reaction [[Isoproterenol results in increased lipid oxidation] which results in increased abundance of Thiobarbituric Acid Reactive Substances], in Plasma (PMID 30088836)
- bisabolol inhibits the reaction [Isoproterenol results in increased negative regulation of systemic arterial blood pressure], in Cardiovascular System (PMID 30088836)
- bisabolol inhibits the reaction [Isoproterenol results in increased positive regulation of heart rate], in Heart (PMID 30088836)
